Apricoxib (USAN/INN)
KEGG drug D08657

## Properties
* Formula: C19H20N2O3S
* Exact mass: 356.1195
* Mol weight: 356.44

## Efficacy
* Anti-inflammatory, COX-2 inhibitor

## Targets
* PTGS2 (COX2)

## Pathways of the targets
* Arachidonic acid metabolism (hsa00590)

## Interactions
* Drug interaction

## Class
* Anti-inflammatory
* DG01504  Nonsteroidal anti-inflammatory drug (NSAID)
* DG01922  Selective COX2 inhibitor
* DG01907  Anti-inflammatory drug, coxibs

## Classification
* Drug groups > Anti-inflammatory > DG01504  Nonsteroidal anti-inflammatory drug (NSAID) > DG01922  Selective COX2 inhibitor > DG01907  Anti-inflammatory drug, coxibs
* Target-based classification of drugs > Enzymes > Oxidoreductases (EC1) > Prostaglandin synthase > PTGS2 (COX2)

## Comment
* Coxibs
* Treatment of pain and inflammation, oncology

## Cross-references
* CAS: 197904-84-0
* PubChem: 96025340
* LigandBox: D08657
